IGKV3-20: pathway-derived functional interactions
Reactome functional interaction network. Organism: Homo sapiens.

IGKV3-20 acts on [catalysis, same complex, shared input] VAV2, VAV3.
IGKV3-20 acts on [catalysis] C2, C4A, C4B, GAB2, GRAP2, ITK, LAT, LAT2, LCP2, PRKCQ, RAC1, SHC1, TEC.
IGKV3-20 acts on and is acted on by [activation, catalysis, same complex, shared input] C1QA, C1QB, C1QC.
IGKV3-20 acts on and is acted on by [catalysis, same complex, shared input] BLNK, BTK, CD247, CD3G, CD79A, CD79B, FCGR1A, FCGR2A, FCGR3A, GRB2, IGHD, IGHG1, IGHG2, IGHG3, IGHG4, IGHM, IGHV, IGHV1-2, IGHV1-46, IGHV1-69, IGHV2-5, IGHV2-70, IGHV3-11, IGHV3-13, IGHV3-23, IGHV3-30, IGHV3-33, IGHV3-48, IGHV3-53, IGHV3-7, IGHV3-9, IGHV4-34, IGHV4-39, IGHV4-59, IGHV7-81, IGKC, NCK1, PLCG1, PLCG2, SH3KBP1, SOS1, VAV1.
IGKV3-20 acts on and is acted on by [catalysis, shared input] IGKV1-12, IGKV1-16, IGKV1-17, IGKV1-33, IGKV1-39, IGKV1-5, IGKV1D-12, IGKV1D-16, IGKV2-29, IGKV2-30, IGKV2D-28, IGKV2D-30, IGKV2D-40, IGKV3-11, IGKV3-15, IGKV3D-20, IGKV4-1, IGKV5-2, IGLC1, IGLC2, IGLC3, IGLC6, IGLC7, IGLV, IGLV1-40, IGLV1-44, IGLV1-47, IGLV1-51, IGLV2-11, IGLV2-14, IGLV2-23, IGLV2-8, IGLV3-1, IGLV3-19, IGLV3-21, IGLV3-25, IGLV3-27, IGLV6-57, IGLV7-43, V1-11, V1-13, V1-16, V1-20, V1-3, V1-5, V1-7, V1-9, V2-11, V2-15, V2-17, V2-19, V2-8, V3-2, V3-3, V3-4, V4-1, V4-2, V4-6, V5-1, V5-4, V5-6.
IGKV3-20 inhibits (-) and is acted on by [catalysis, inhibition, same complex] LYN.
IGKV3-20 inhibits (-) and is acted on by [catalysis, inhibition] BLK, FYN.
IGKV3-20 is acted on by [activation] CRP.
IGKV3-20 is acted on by [catalysis, inhibition, same complex, shared input] SYK.
IGKV3-20 is acted on by [catalysis] FGR, HCK, SRC, YES1.
IGKV3-20 is functionally linked, without direction, to [same complex, same reaction, shared input] CD22, PTPN6.
IGKV3-20 is functionally linked, without direction, to [same complex, shared input] CRK, DOCK1, ELMO1, ELMO2, FCAMR, FCER1A, FCER1G, FCGR2B, MS4A2, PIK3CA, PIK3CB, PIK3R1, PIK3R2, SERPING1.
IGKV3-20 is functionally linked, without direction, to [same complex] AMBP, C1R, C1S, IGHA1, IGHA2, IGHE, JCHAIN.
IGKV3-20 is functionally linked, without direction, to [shared input] ACTR2, ACTR3, ARPC1A, ARPC1B, ARPC2, ARPC3, ARPC4, ARPC5, MYH2, MYO1C.